A glycan

Properties:
Mass: 892.8 (Asn)
Composition: (GlcNAc)2 (Man)3 (Asn)1

The glycan described above: (GlcNAc)2 (Man)3 (Asn)1
KEGG glycan G10652

Cross-references:
CCSD
:
800
801
802
803
4261
4262
4630
5051
5852
7496
7497
7499
7500
7501
7502
7503
7504
7505
12321
13709
20369
24625
25610
29590
31286
41479
42020
43218
43708
44026
44947
45027
GlyTouCan:
G22768VO
JCGGDB:
JCGG-STR028882
